Curated chemical-gene interactions, Comparative Toxicogenomics Database
Organism: Homo sapiens

The compound results in decreased activity of protein:
- UGT1A1, UGT1A10, UGT1A3, UGT1A6, UGT1A7, UGT1A8, UGT2B15, UGT2B7 (PMID 34044055)
- EGFR (PMID 28237877)

The compound results in decreased phosphorylation of protein:
- AKT1, EGFR (PMID 36807944)
- MAPK1, MAPK3 (PMID 34861243)

The compound results in decreased expression of protein:
- BIRC5 (PMID 36807944)
- SQSTM1 (PMID 30145802)

The compound results in increased expression of protein modified form:
- CASP3, PARP1 (PMID 28237877)

The compound results in increased secretion of protein:
- GPT (PMID 29655783)
- LDHA (PMID 37660997)

The compound results in increased cleavage of protein:
- PARP1 (PMID 30171258)

Interactions in context:
- the compound affects the reaction [EGF protein results in increased phosphorylation of AKT1 protein] (PMID 30623574)
- the compound inhibits the reaction [Derp2 allergen, Dermatophagoides pteronyssinus results in increased phosphorylation of AKT1 protein] (PMID 30623574)
- the compound results in decreased expression of and results in decreased phosphorylation of AKT1 protein (PMID 30145802, 30993382)
- Acetylcysteine inhibits the reaction [the compound results in increased expression of CASP3 protein modified form] (PMID 28237877)
- CAT protein inhibits the reaction [the compound results in increased expression of CASP3 protein modified form] (PMID 28237877)
- [ginsenoside Rg3 co-treated with the compound] results in increased cleavage of CASP3 protein (PMID 31916386)
- Vitamin E inhibits the reaction [the compound results in increased expression of CASP3 protein modified form] (PMID 28237877)
- CAT protein inhibits the reaction [the compound results in increased abundance of Hydrogen Peroxide] (PMID 28237877)
- CAT protein inhibits the reaction [the compound results in increased expression of PARP1 protein modified form] (PMID 28237877)
- CAT protein results in decreased susceptibility to the compound (PMID 28237877)
- the compound inhibits the reaction [Dronabinol results in decreased expression of and results in decreased activity of CFTR protein] (PMID 29928919)
- the compound inhibits the reaction [Derp2 allergen, Dermatophagoides pteronyssinus results in increased expression of CXCL8 mRNA] (PMID 30623574)
- the compound inhibits the reaction [Derp2 allergen, Dermatophagoides pteronyssinus results in increased secretion of CXCL8 protein] (PMID 30623574)
- the compound affects the reaction [EGF protein results in increased phosphorylation of EGFR protein] (PMID 30623574)
- the compound affects the reaction [EGF protein results in increased phosphorylation of MAPK1 protein] (PMID 30623574)
- the compound affects the reaction [EGF protein results in increased phosphorylation of MAPK3 protein] (PMID 30623574)
- the compound affects the reaction [EGF protein results in increased phosphorylation of STAT3 protein] (PMID 30623574)
- the compound inhibits the reaction [EGFR protein mutant form results in decreased susceptibility to Gefitinib] (PMID 30993382)
- the compound promotes the reaction [Derp2 allergen, Dermatophagoides pteronyssinus results in increased phosphorylation of EGFR protein] (PMID 30623574)
- the compound results in decreased expression of and results in decreased phosphorylation of EGFR protein (PMID 30145802, 30993382)
- the compound inhibits the reaction [Derp2 allergen, Dermatophagoides pteronyssinus results in increased expression of IL6 mRNA] (PMID 30623574)
- the compound inhibits the reaction [Derp2 allergen, Dermatophagoides pteronyssinus results in increased secretion of IL6 protein] (PMID 30623574)
- the compound inhibits the reaction [Dronabinol results in increased phosphorylation of MAPK1 protein] (PMID 29928919)
- the compound results in decreased expression of and results in increased phosphorylation of MAPK1 protein (PMID 30993382)
- the compound inhibits the reaction [Dronabinol results in increased phosphorylation of MAPK3 protein] (PMID 29928919)
- the compound results in decreased expression of and results in increased phosphorylation of MAPK3 protein (PMID 30993382)
- the compound results in decreased expression of and results in decreased phosphorylation of MET protein (PMID 34861243)
- [ginsenoside Rg3 co-treated with the compound] results in decreased expression of MKI67 protein (PMID 31916386)
- Acetylcysteine inhibits the reaction [the compound results in increased expression of PARP1 protein modified form] (PMID 28237877)
- [ginsenoside Rg3 co-treated with the compound] results in increased cleavage of PARP1 protein (PMID 31916386)
- TWIST1 protein inhibits the reaction [the compound results in increased cleavage of PARP1 protein] (PMID 30171258)
- [TWIST1 protein results in decreased susceptibility to the compound] which results in decreased cleavage of PARP1 protein (PMID 30171258)
- Vitamin E inhibits the reaction [the compound results in increased expression of PARP1 protein modified form] (PMID 28237877)
- the compound inhibits the reaction [Derp2 allergen, Dermatophagoides pteronyssinus results in increased phosphorylation of STAT3 protein] (PMID 30623574)
- TWIST1 protein affects the susceptibility to the compound (PMID 30993382)
- TWIST1 protein results in decreased susceptibility to the compound (PMID 30171258)
- the compound inhibits the reaction [UGT1A1 protein results in increased glucuronidation of Hymecromone] (PMID 34044055)

Effects on cell and tissue processes:
- the compound results in increased activation of cysteine-type endopeptidase activity involved in apoptotic process, in Hepatocytes, Cells, Cultured (PMID 29655783)
- the compound results in increased apoptotic process, in A549 Cells (PMID 30145802)
- the compound results in increased apoptotic process, in Lung, Cell Line, Tumor (PMID 30145802)
- the compound results in decreased ATP biosynthetic process, in Hepatocytes, Cells, Cultured (PMID 29655783)
- [the compound results in increased autophagy] which results in increased autolysosome, in A549 Cells (PMID 30145802)
- [the compound results in increased autophagy] which results in increased autolysosome, in Lung, Cell Line, Tumor (PMID 30145802)
- the compound results in increased autophagosome assembly, in A549 Cells (PMID 30145802)
- the compound results in increased autophagosome assembly, in Lung, Cell Line, Tumor (PMID 30145802)
- the compound results in increased autophagy, in A549 Cells (PMID 30145802)
- the compound results in increased autophagy, in Lung, Cell Line, Tumor (PMID 30145802)
- the compound results in decreased cell growth, in Lung, Cell Line, Tumor (PMID 30145802)
- AKT1 protein affects the reaction [the compound results in decreased cellular metabolic process], in A549 Cells (PMID 30145802)
- AKT1 protein affects the reaction [the compound results in decreased cellular metabolic process], in Lung, Cell Line, Tumor (PMID 30145802)
- Chloroquine inhibits the reaction [the compound results in decreased cellular metabolic process], in A549 Cells (PMID 30145802)
- Chloroquine inhibits the reaction [the compound results in decreased cellular metabolic process], in Lung, Cell Line, Tumor (PMID 30145802)
- ginsenoside Rg3 promotes the reaction [the compound results in decreased cellular metabolic process], in Lung, Cell Line, Tumor (PMID 31916386)
- [ginsenoside Rg3 results in increased susceptibility to the compound] which results in decreased cellular metabolic process, in Lung, Cell Line, Tumor, Spheroids, Cellular (PMID 31916386)
- the compound results in decreased cellular metabolic process, in A549 Cells (PMID 30145802, 30993382)
- the compound results in decreased cellular metabolic process, in Lung, Cell Line, Tumor (PMID 30145802, 30993382, 31916386)
- XMU-MP-1 inhibits the reaction [ginsenoside Rg3 promotes the reaction [the compound results in decreased cellular metabolic process]], in Lung, Cell Line, Tumor (PMID 31916386)
- the compound results in increased cysteine-type endopeptidase activity involved in apoptotic process, in Lung, Cell Line, Tumor (PMID 30993382)
- the compound results in increased cysteine-type endopeptidase activity involved in apoptotic process, in A549 Cells (PMID 30993382)
- the compound results in increased negative regulation of ATP biosynthetic process, in Intestines, Jejunum, Spheroids, Cellular (PMID 37660997)
- the compound results in increased negative regulation of cell volume, in Lung, Cell Line, Tumor (PMID 30145802)
- Acetylcysteine inhibits the reaction [the compound results in increased positive regulation of apoptotic process], in Lung, Cell Line, Tumor (PMID 28237877)
- CAT protein inhibits the reaction [the compound results in increased positive regulation of apoptotic process], in Lung, Cell Line, Tumor (PMID 28237877)
- the compound results in increased positive regulation of apoptotic process, in Lung, Cell Line, Tumor (PMID 28237877)
- Vitamin E inhibits the reaction [the compound results in increased positive regulation of apoptotic process], in Lung, Cell Line, Tumor (PMID 28237877)
- Acetylcysteine inhibits the reaction [the compound results in increased positive regulation of autophagy], in Lung, Cell Line, Tumor (PMID 28237877)
- CAT protein inhibits the reaction [the compound results in increased positive regulation of autophagy], in Lung, Cell Line, Tumor (PMID 28237877)
- the compound results in increased positive regulation of autophagy, in Lung, Cell Line, Tumor (PMID 28237877)
- Vitamin E inhibits the reaction [the compound results in increased positive regulation of autophagy], in Lung, Cell Line, Tumor (PMID 28237877)
- Acetylcysteine inhibits the reaction [the compound results in decreased positive regulation of cell population proliferation], in Lung, Cell Line, Tumor (PMID 28237877)
- CAT protein inhibits the reaction [the compound results in decreased positive regulation of cell population proliferation], in Lung, Cell Line, Tumor (PMID 28237877)
- the compound results in decreased positive regulation of cell population proliferation, in Lung, Cell Line, Tumor (PMID 28237877)
- Vitamin E inhibits the reaction [the compound results in decreased positive regulation of cell population proliferation], in Lung, Cell Line, Tumor (PMID 28237877)
- Acetylcysteine inhibits the reaction [the compound results in increased positive regulation of hydrogen peroxide biosynthetic process], in Lung, Cell Line, Tumor (PMID 28237877)
- the compound results in increased positive regulation of hydrogen peroxide biosynthetic process, in Lung, Cell Line, Tumor (PMID 28237877)
- Vitamin E inhibits the reaction [the compound results in increased positive regulation of hydrogen peroxide biosynthetic process], in Lung, Cell Line, Tumor (PMID 28237877)
- the compound results in increased positive regulation of vacuole organization, in Lung, Cell Line, Tumor (PMID 28237877)
- the compound results in increased positive regulation of vacuole organization, in HCT116 Cells (PMID 28237877)
- the compound results in increased positive regulation of vacuole organization, in Ovary, Cell Line, Tumor (PMID 28237877)
- the compound results in increased positive regulation of vacuole organization, in Hepatocytes, Cell Line, Tumor (PMID 28237877)
- [Chloroquine co-treated with the compound] results in increased protein lipidation, in A549 Cells (PMID 30145802)
- [Chloroquine co-treated with the compound] results in increased protein lipidation, in Lung, Cell Line, Tumor (PMID 30145802)
- the compound results in increased protein lipidation, in A549 Cells (PMID 30145802)
- the compound results in increased protein lipidation, in Lung, Cell Line, Tumor (PMID 30145802)
- Acetylcysteine inhibits the reaction [the compound results in increased protein lipidation involved in autophagosome assembly], in Lung, Cell Line, Tumor (PMID 28237877)
- CAT protein inhibits the reaction [the compound results in increased protein lipidation involved in autophagosome assembly], in Lung, Cell Line, Tumor (PMID 28237877)
- Chloroquine promotes the reaction [the compound results in increased protein lipidation involved in autophagosome assembly], in Lung, Cell Line, Tumor (PMID 28237877)
- the compound results in increased protein lipidation involved in autophagosome assembly, in Lung, Cell Line, Tumor (PMID 28237877)
- the compound results in increased protein lipidation involved in autophagosome assembly, in HCT116 Cells (PMID 28237877)
- the compound results in increased protein lipidation involved in autophagosome assembly, in Ovary, Cell Line, Tumor (PMID 28237877)
- the compound results in increased protein lipidation involved in autophagosome assembly, in Hepatocytes, Cell Line, Tumor (PMID 28237877)
- Vitamin E inhibits the reaction [the compound results in increased protein lipidation involved in autophagosome assembly], in Lung, Cell Line, Tumor (PMID 28237877)
- [ginsenoside Rg3 results in increased susceptibility to the compound] which results in decreased stem cell population maintenance, in Lung, Cell Line, Tumor, Spheroids, Cellular (PMID 31916386)
- the compound results in decreased xenobiotic glucuronidation, in Liver, Microsomes (PMID 34044055)
- [the compound results in decreased xenobiotic glucuronidation] which results in decreased abundance of 7-ethyl-10-hydroxycamptothecin glucuronide, in Liver, Microsomes (PMID 34044055)
- [the compound results in decreased xenobiotic glucuronidation] which results in decreased glucuronidation of Irinotecan, in Liver, Microsomes (PMID 34044055)
- [[the compound results in decreased xenobiotic glucuronidation] which results in decreased glucuronidation of Irinotecan] which results in decreased abundance of 7-ethyl-10-hydroxycamptothecin glucuronide, in Liver, Microsomes (PMID 34044055)

Compound: osimertinib (MeSH C000596361)
